# Fur regulon

Organism: Actinobacillus pleuropneumoniae serovar 5b str. L20
Source: CollecTF

Activated targets (2):
Operon APL_1445 to APL_1444
  - APL_1445: site GTAAATTATATAAATAATC at NC_009053.1:1656612-1656630, Luciferase reporter assay, Visual sequence inspection, PMID 14509829
  - APL_1444

Regulator gene: A3N1M0
